Organism: Mus musculus
Source: PhosphoSitePlus regulatory sites

Modified sites with a known effect (6):
- S81 phosphorylation: EPVVRRLsTQFTAAN | domain Perilipin | function: molecular association, regulation | protein binding: HSL (induced) | PMID 19717842
- S222 phosphorylation: PSLVRRVsTLANTLS | domain Perilipin | function: molecular association, regulation | protein binding: HSL (induced) | PMID 19717842
- S276 phosphorylation: QVVSRRQsEVRVPWL | domain Perilipin | function: molecular association, regulation | protein binding: HSL (induced) | PMID 19717842
- S492 phosphorylation: EKPARRVsDSFFRPS | function: activity, induced; molecular association, regulation; intracellular localization | process: cytoskeletal reorganization | protein binding: ABHD5 (disrupted) | note: when S517 is phosphorylated, S492 phosphorylation enhances PKA-stimulated lipolysis in adipocytes; phosphorylation of site facilitates lipolysis of lipid droplets.; induces dissociation of ABHD5 from perilipin and its association with Atgl; hosphorylation of S492 induces scattering of lipid droplets throughout the cytoplasm. ; induces Cytoplasmic Lipid Droplet (CLD) dispersion | PMID 16488886; 17114792; 19116774; 19850935; 23825572
- S511 phosphorylation: ILGRAQYsQLRKKS_ | process: cell differentiation, inhibited; transcription, inhibited | PMID 36233344
- S517 phosphorylation: YSQLRKKs_______ | function: activity, induced; molecular association, regulation | protein binding: ABHD5 (disrupted) | note: stimulates perilipin-mediated lipolysis in adipocytes; induces dissociation of ABHD5 from perilipin and its association with Atgl | PMID 17114792; 19850935

Protein: Plin1 (perilipin 1)
Protein type: Lipid-binding
UniProt: Q8CGN5
